Relations of Homo sapiens PANO1 in Comparative Toxicogenomics Database, through Pathway Commons

PANO1 is affected by aristolochic acid A [PMID 33212167]; benzo[e]pyrene [PMID 30157460]; methapyrilene [PMID 30157460].